OptFlux repository model iTZ479: Glycolipid Synthesis
Organism: Thermotoga maritima MSB8
2 reactions.

1. Thermotoga maritima glycolipid 1 formation (TM_GL1)
   Decanoyl-ACP (n-C10:0ACP) + 2 D-Glucose + Glycerol + 2 Palmitoyl-ACP (n-C16:0ACP) => 3 acyl carrier protein + Thermotoga maritima glycolipid 1 + 2 H2O  (cytoplasm)

2. Thermotoga maritima glycolipid 2 formation (TM_GL2)
   2 D-Glucose + Glycerol + 2 Palmitoyl-ACP (n-C16:0ACP) => 2 acyl carrier protein + Thermotoga maritima glycolipid 2 + 2 H2O  (cytoplasm)